Overview of the Hedgehog signaling pathway: a simplified model for Hh signaling in mammalian cells
Hedgehog Signaling Pathway in Ovarian Cancer. Joanna Szkandera, et al. Int J Mol Sci. 2013 Jan;14(1):1179-1196. PMC3565315, F1

Overview of the Hedgehog signaling pathway: a simplified model for Hh signaling in mammalian cells. SMO is the key transducer of the Hh pathway. (a) In the absence of the Hh ligands, the putative Hh receptor PTC is localized in the cilium and inhibits SMO signaling. Gli molecules are processed with the help of Su(Fu)/KIF7 molecules into repressor forms, which deactivate the Hh signaling pathway. (b) In the presence of Hh, PTC is displaced out of the cilium and unable to inhibit SMO. Hh reception facilitates conformational changes in SMO, promoting Gli activation (GliA) and stimulation of Hh target gene expression. Su(Fu) and KIF7 can inhibit this process.

Possible Homo sapiens genes, matched automatically to the figure's text: SMO, SUFU, KIF7
